4-methylzymosterol (cpd03035) in ModelSEED biochemistry

formula C28H46O, charge 0, mass 398.0; SMILES CC(C)=CCC[C@@H](C)[C@H]1CC[C@H]2C3=C(CC[C@]12C)[C@@]1(C)CC[C@H](O)[C@@H](C)[C@@H]1CC3; InChIKey FOUJWBXBKVVHCJ-YIJYGBTNSA-N

Synonyms: (3beta,4alpha,5alpha)-4-methylcholesta-8,24-dien-3-ol; 4-alpha-methyl-5alpha-cholesta-8,24-dien-3beta-ol; 4-methyl-8,24-cholestadienol; 4-methylcholesta-8,24-dien-3-ol; 4alpha-Methylzymosterol; 4alpha-methyl-5alpha-cholesta-8,24-dien-3beta-ol; 4alpha-methyl-zymosterol; 4alpha-methylzymosterol

KEGG C05103; MetaCyc 4-METHYL-824-CHOLESTADIENOL; ChEBI 1949; BiGG 4mzym

Formed in:
- NADPH + H+ + intermediate-methylzymosterol-II <=> NADP + 4-methylzymosterol (rxn12916)
- NADPH + H+ + 3-Keto-4-methylzymosterol <=> NADP + 4-methylzymosterol (rxn14019, EC 1.1.1.270)
- 3 NADPH + 4alpha-methyl-5alpha-cholesta-8,14,24-trien-3beta-ol => 3 NADP + H+ + 4-methylzymosterol (rxn22208, EC 1.3.1.-)
- 3-Keto-4-methylzymosterol + Donor-H2 <=> 4-methylzymosterol + Acceptor (rxn26741, EC 1.1.1.270)
- 14-Demethyllanosterol <=> 4-methylzymosterol (rxn28839)
Consumed in:
- NADPH + 4-methylzymosterol => NADP + 3 H+ + 3-Keto-4-methylzymosterol (rxn07326, EC 1.1.1.270)
- 4-methylzymosterol <=> Zymosterol (rxn07327)
- 3 NADPH + 3 O2 + 2 H+ + 4-methylzymosterol <=> 4 H2O + 3 NADP + zymosterol intermediate 1 (rxn09621)
- 3 O2 + 4-methylzymosterol <=> zymosterol intermediate 1 (rxn12913)
- 4-methylzymosterol <=> 24-dehydrolophenol (rxn22211, EC 5.3.3.5)
- O2 + H+ + 4-methylzymosterol + NADH-P-OR-NOP <=> H2O + 4alpha-hydroxymethyl-5alpha-cholesta-8,24-dien-3beta-ol + NAD-P-OR-NOP (rxn26932, EC 1.14.13.72)
- NADPH + O2 + H+ + 4-methylzymosterol => H2O + NADP + 4alpha-hydroxymethyl-5alpha-cholesta-8,24-dien-3beta-ol (rxn26933, EC 1.14.13.72)
- NADH + O2 + 4-methylzymosterol => NAD + 4alpha-hydroxymethyl-5alpha-cholesta-8,24-dien-3beta-ol (rxn31040)
- NADPH + O2 + 4-methylzymosterol => NADP + 4alpha-hydroxymethyl-5alpha-cholesta-8,24-dien-3beta-ol (rxn31041)
- NADPH + 2 O2 + 2 H+ + 4-methylzymosterol => 2 H2O + NADP + Formate + Zymosterol (rxn34585)
- NADPH + O2 + H+ + 4-methylzymosterol => 2 H2O + NADP + 3-Keto-4-methylzymosterol (rxn34586)
- NADH + O2 + H+ + 4-methylzymosterol => H2O + NAD + 4alpha-hydroxymethyl-5alpha-cholesta-8,24-dien-3beta-ol (rxn37522, EC 1.14.13.72)
- 3 O2 + 2 H+ + 4-methylzymosterol + 3 NADH-P-OR-NOP <=> 4 H2O + 4alpha-carboxy-5alpha-cholesta-8,24-dien-3beta-ol + 3 NAD-P-OR-NOP (rxn37748, EC 1.14.13.72)
- 3 NADPH + 3 O2 + 2 H+ + 4-methylzymosterol => 4 H2O + 3 NADP + 4alpha-carboxy-5alpha-cholesta-8,24-dien-3beta-ol (rxn37749, EC 1.14.13.72)
- 3 NADH + 3 O2 + 2 H+ + 4-methylzymosterol => 4 H2O + 3 NAD + 4alpha-carboxy-5alpha-cholesta-8,24-dien-3beta-ol (rxn37750, EC 1.14.13.72)
- NADP + 4-methylzymosterol <=> NADPH + H+ + 4alpha-methyl-5alpha-cholesta-8,14,24-trien-3beta-ol (rxn44330)
- 3 O2 + 5 H+ + 4-methylzymosterol + 6 FERROCYTOCHROME-B5 <=> 4 H2O + 4alpha-carboxy-5alpha-cholesta-8,24-dien-3beta-ol + 6 FERRICYTOCHROME-B5 (rxn44662)
- O2 + 2 H+ + 4-methylzymosterol + 2 FERROCYTOCHROME-B5 <=> H2O + 4alpha-hydroxymethyl-5alpha-cholesta-8,24-dien-3beta-ol + 2 FERRICYTOCHROME-B5 (rxn47112)
- O2 + 2 H+ + 4-methylzymosterol + 2 Fe(II)-[cytochrome b5] <=> H2O + 4alpha-hydroxymethyl-5alpha-cholesta-8,24-dien-3beta-ol + 2 Fe(III)-[cytochrome b5] (rxn52291)
- 3 O2 + 5 H+ + 4-methylzymosterol + 6 Fe(II)-[cytochrome b5] <=> 4 H2O + 4alpha-carboxy-5alpha-cholesta-8,24-dien-3beta-ol + 6 Fe(III)-[cytochrome b5] (rxn52395)
- NADPH + H+ + 4-methylzymosterol => NADP + 4alpha-methyl-cholesta-8-enol (rxn60270)